Relations of Homo sapiens COX8A in Comparative Toxicogenomics Database, through Pathway Commons
Pathway Commons computed the links between genes from records about chemicals. Many just mean that two genes share a chemical or a treatment in the cited papers.

COX8A has its state changed by AQP7 [PMID 11972053, 32406909]; AQP9 [PMID 11972053, 19341753, 32406909]; AS3MT [PMID 28537708, 32406909]; CTSL [PMID 23968587, 32406909]; GSTO1 [PMID 16930657, 32406909]; PNP [PMID 12928150, 19248796, 32406909]; SLCO1B1 [PMID 16479312, 32406909].
COX8A is affected by Lactic Acid [PMID 30851411]; aristolochic acid A [PMID 33212167]; arsenite(3-) [PMID 32406909]; azoxystrobin [PMID 33512557]; bisphenol A [PMID 25181051, 30903817]; bortezomib [PMID 30818834]; carfilzomib [PMID 30818834]; chloropicrin [PMID 26352163]; cisplatin [PMID 15464296, 15471895, 27594783]; diazinon [PMID 22964155]; disodium selenite [PMID 18175754]; diuron [PMID 35967413]; doxorubicin [PMID 29803840]; ochratoxin A [PMID 17316727]; paracetamol [PMID 22230336, 25704631]; picoxystrobin [PMID 33512557]; pyrimidifen [PMID 33512557]; rotenone [PMID 33512557]; sodium arsenite [PMID 29361514, 34032870]; tunicamycin [PMID 22378314]; valproic acid [PMID 23179753, 25979313, 27188386].
COX8A is in a complex with G3BP1.